MNXR204006: reaction in the MetaNetX namespace

Reaction: pholedrine (MNXM1370421) [side 1] = pholedrine (MNXM1370421) [side 2]
Mass and charge balanced. Transport between compartments.

The same reaction in each source database:
- VMH 4OH_METHte: 4-Hydroxymethamphetamine [cytosol] => 4-Hydroxymethamphetamine [extracellular]
- VMH 4OH_METHtepp: 4-Hydroxymethamphetamine [cytosol] => 4-Hydroxymethamphetamine [periplasm]
- VMH 4OH_METHtex: 4-Hydroxymethamphetamine [extracellular] => 4-Hydroxymethamphetamine [periplasm]
